BRACHYDACTYLY, TYPE A1 (disorder)
Organism: Homo sapiens
Source: DisGeNet, disease

Members (3):
BMPR1B, GDF5, IHH